RER_29210 regulon
Rhodococcus sp. RHA1, RegPrecise 3

Biological process: Multidrug efflux
Regulator family: GntR/Others
Regulator locus tag: RHA1_ro06890
Regulog: RER_29210 - Nocardiaceae
Regulator type: Transcription factor
Size: 2 genes in 1 operons
Method: comparative genomics reconstruction; positions are relative to the first gene's start codon

Regulated operons:
Operon RER_29210-SCO3813
  Site: TTGTTTGCATAGAATGCAAACAT at -21 (score 5.2)
  RER_29210 (RHA1_ro06890): Transcriptional regulator, GntR family
  SCO3813 (RHA1_ro06889): integral membrane protein
